TBXA2R (thromboxane A2 receptor)
Signalling relations curated in SPIKE. Organism: Homo sapiens.

- Member of: Rhodopsin-alpha (family)
- Interacts with: PRDX4 (IP) [PMID 17644091]